00720 - Carbon fixation pathways in prokaryotes in Parageobacillus thermoglucosidasius
Subsystem of Parageobacillus thermoglucosidasius NCIMB 11955 genome-scale model (BioModels BIOMD0000001084), a genome-scale metabolic model of Parageobacillus thermoglucosidasius. It holds 44 reactions and 42 genes.

1. Isocitrate:NADP+ oxidoreductase (decarboxylating), EC 1.1.1.42
   Isocitrate + NADP+ ⇌ CO2 + 2-Oxoglutarate + NADPH  (cytosol)
   Genes: RTMO02228
   Rhea 19629; KEGG R00267; MetaNetX MNXR100781

2. 2-oxoglutarate:ferredoxin oxidoreductase (decarboxylating), EC 1.2.7.3
   CoA + 2 Oxidized + 2-Oxoglutarate → CO2 + 2 Reduced + Succinyl-CoA + H+  (cytosol)
   Genes: RTMO05986
   KEGG R01197

3. Succinate:CoA ligase (ADP-forming), EC 6.2.1.5
   CoA + ATP + Succinate ⇌ Succinyl-CoA + ADP + Orthophosphate  (cytosol)
   Genes: RTMO04156 or RTMO04574
   Rhea 17661; KEGG R00405; MetaNetX MNXR104635

4. (R)-Methylmalonyl-CoA CoA-carbonylmutase, EC 5.4.99.2
   Succinyl-CoA + 5 H+ → L-Methylmalonyl-CoA  (cytosol)
   Genes: RTMO04208 or RTMO03806 or RTMO01135
   Rhea 22888; KEGG R00833; MetaNetX MNXR101661

5. Methylmalonyl-CoA epimerase, EC 5.1.99.1
   (S)-2-Methyl-3-oxopropanoyl-CoA + 4 H+ ⇌ L-Methylmalonyl-CoA  (cytosol)
   Genes: RTMO01130
   Rhea 20553; KEGG R02765; MetaNetX MNXR101657

6. Pyruvate:carbon-dioxide ligase (ADP-forming), EC 6.4.1.1
   ATP + Pyruvate + HCO3- → Oxaloacetate + H+ + ADP + Orthophosphate  (cytosol)
   Genes: RTMO00810
   Rhea 20844; KEGG R00344; MetaNetX MNXR102391

7. (S)-malate:NAD+ oxidoreductase, EC 1.1.1.37, 1.1.1.299
   (S)-Malate + NAD+ ⇌ Oxaloacetate + NADH + H+  (cytosol)
   Genes: RTMO02227
   Rhea 21432; KEGG R00342; MetaNetX MNXR101439

8. succinate:quinone oxidoreductase, EC 1.3.5.1
   Menaquinone + Succinate ⇌ Menaquinol + Fumarate  (cytosol)
   Genes: RTMO04978 or RTMO04977 or RTMO04976
   Rhea 13713; KEGG R02164; MetaNetX MNXR107340

9. (S)-malate hydro-lyase (fumarate-forming), EC 4.2.1.2
   H2O + Fumarate ⇌ (S)-Malate  (cytosol)
   Genes: RTMO00614
   Rhea 12460; KEGG R01082; MetaNetX MNXR99705

10. acetyl-CoA:propanoyl-CoA 2-C-acetyltransferase, EC 2.3.1.9, 2.3.1.16
   CoA + 2-Methylacetoacetyl-CoA → Acetyl-CoA + Propanoyl-CoA  (cytosol)
   Genes: RTMO00176 or RTMO02611 or RTMO02305 or RTMO03780 or RTMO01628
   Rhea 30719; KEGG R00927; MetaNetX MNXR95195

11. acetyl-CoA:phosphate acetyltransferase, EC 2.3.1.8
   Acetyl-CoA + H+ + Orthophosphate → CoA + Acetyl phosphate  (cytosol)
   Genes: RTMO04839
   Rhea 19521; KEGG R00230; MetaNetX MNXR103319

12. ATP:acetate phosphotransferase, EC 2.7.2.15, 2.7.2.1
   Acetyl phosphate + ADP → ATP + Acetate + H+  (cytosol)
   Genes: RTMO00945
   Rhea 11352; KEGG R00315; MetaNetX MNXR95269

13. Acetate:CoA ligase (AMP-forming), EC 6.2.1.1
   CoA + ATP + Acetate → Pyrophosphate + AMP + Acetyl-CoA  (cytosol)
   Genes: RTMO00940 or RTMO01624 or RTMO02405 or RTMO02238
   Rhea 23176; KEGG R00235; MetaNetX MNXR95413

14. Acetyl-CoA:acetyl-CoA C-acetyltransferase, EC 2.3.1.9
   2 Acetyl-CoA + H+ ⇌ CoA + Acetoacetyl-CoA  (cytosol)
   Genes: RTMO01628 or RTMO00176
   Rhea 21036; KEGG R00238; MetaNetX MNXR95194

15. (S)-3-Hydroxybutanoyl-CoA:NAD+ oxidoreductase, EC 1.1.1.35
   NAD+ + (S)-3-Hydroxybutanoyl-CoA ⇌ Acetoacetyl-CoA + NADH + H+  (cytosol)
   Genes: RTMO02306
   Rhea 30799; KEGG R01975; MetaNetX MNXR100541

16. acetyl-CoA:carbon-dioxide ligase (ADP-forming), EC 6.4.1.2
   ATP + Acetyl-CoA + HCO3- → Malonyl-CoA + ADP + Orthophosphate  (cytosol)
   Genes: RTMO00015 or RTMO02432 or RTMO02431
   Rhea 11308; KEGG R00742; MetaNetX MNXR95219

17. 3-oxopropanoate:NADP+ oxidoreductase (CoA-malonylating), EC 1.2.1.75
   NADPH + Malonyl-CoA → CoA + 3-Oxopropanoate + NADP+  (cytosol)
   Genes: RTMO01648 or RTMO01382
   Rhea 26446; KEGG R00740; MetaNetX MNXR106663

18. butanoyl-CoA:acetyl-CoA C-butanoyltransferase, EC 2.3.1.9, 2.3.1.16
   Butanoyl-CoA + Acetyl-CoA ⇌ CoA + 3-Oxohexanoyl-CoA  (cytosol)
   Genes: RTMO02611 or RTMO00176 or RTMO02305 or RTMO01628 or RTMO03780
   Rhea 31111; KEGG R01177; MetaNetX MNXR95196

19. (S)-hydroxyhexanoyl-CoA:NAD+ oxidoreductase, EC 1.1.1.35, 1.1.1.211
   (S)-Hydroxyhexanoyl-CoA + NAD+ ⇌ 3-Oxohexanoyl-CoA + NADH + H+  (cytosol)
   Genes: RTMO02306
   Rhea 31143; KEGG R04748; MetaNetX MNXR100543

20. propanoyl-CoA:carbon-dioxide ligase (ADP-forming), EC 6.4.1.3
   ATP + HCO3- + Propanoyl-CoA → (S)-2-Methyl-3-oxopropanoyl-CoA + H+ + ADP + Orthophosphate  (cytosol)
   Genes: RTMO03335 or RTMO03340
   Rhea 23720; KEGG R01859; MetaNetX MNXR103100

21. Formate:tetrahydrofolate ligase (ADP-forming), EC 6.3.4.3
   ATP + Formate + Tetrahydrofolate → 10-Formyltetrahydrofolate + ADP + Orthophosphate  (cytosol)
   Genes: RTMO02130
   Rhea 20221; KEGG R00943; MetaNetX MNXR99672

22. 5,10-Methenyltetrahydrofolate 5-hydrolase (decyclizing), EC 3.5.4.9, 1.5.1.15
   H2O + 5,10-Methenyltetrahydrofolate ⇌ 10-Formyltetrahydrofolate + H+  (cytosol)
   Genes: RTMO01996
   Rhea 23700; KEGG R01655; MetaNetX MNXR101748

23. 5,10-methylenetetrahydrofolate:NADP+ oxidoreductase, EC 1.5.1.5
   5,10-Methylenetetrahydrofolate + NADP+ ⇌ 5,10-Methenyltetrahydrofolate + NADPH  (cytosol)
   Genes: RTMO01996
   Rhea 22812; KEGG R01220; MetaNetX MNXR101749

24. 5-methyltetrahydrofolate:NADP+ oxidoreductase, EC 1.5.1.20
   5,10-Methylenetetrahydrofolate + NADPH + H+ → 5-Methyltetrahydrofolate + NADP+  (cytosol)
   Genes: RTMO02786
   Rhea 19817; KEGG R01224; MetaNetX MNXR101752

25. ATP:propanoate adenylyltransferase, EC 6.2.1.1, 6.2.1.17
   Propanoate + ATP + 2 H+ → Propionyladenylate + Pyrophosphate  (cytosol)
   Genes: RTMO00940 or RTMO01624 or RTMO02405 or RTMO02238
   KEGG R01354; MetaNetX MNXR106947

26. Propionyladenylate:CoA propionyltransferase, EC 6.2.1.1, 6.2.1.17
   Propionyladenylate + CoA → AMP + H+ + Propanoyl-CoA  (cytosol)
   Genes: RTMO02238 or RTMO00940 or RTMO02405 or RTMO01624
   KEGG R00926; MetaNetX MNXR106754

27. isocitrate hydro-lyase (cis-aconitate-forming), EC 4.2.1.3
   Isocitrate ⇌ H2O + cis-Aconitate  (cytosol)
   Genes: RTMO03752
   Rhea 22144; KEGG R01900; MetaNetX MNXR95387

28. citrate hydro-lyase (cis-aconitate-forming), EC 4.2.1.3
   H2O + cis-Aconitate ⇌ Citrate  (cytosol)
   Genes: RTMO03752
   Rhea 10228; KEGG R01325; MetaNetX MNXR95386

29. (S)-3-Hydroxydodecanoyl-CoA hydro-lyase, EC 4.2.1.17, 4.2.1.74
   (S)-3-Hydroxydodecanoyl-CoA ⇌ H2O + 2-trans-Dodecenoyl-CoA  (cytosol)
   Genes: RTMO02614 or RTMO02615 or RTMO02306 or RTMO01440
   Rhea 31075; KEGG R04170; MetaNetX MNXR97890

30. (2S,3S)-3-Hydroxy-2-methylbutanoyl-CoA hydro-liase, EC 4.2.1.17
   (2S,3S)-3-Hydroxy-2-methylbutanoyl-CoA → H2O + 2-Methylbut-2-enoyl-CoA  (cytosol)
   Genes: RTMO02614 or RTMO02615 or RTMO02306 or RTMO01440
   Rhea 31119; KEGG R04204; MetaNetX MNXR97894

31. (S)-3-Hydroxyhexadecanoyl-CoA:NAD+ oxidoreductase, EC 1.1.1.35, 1.1.1.211
   (S)-3-Hydroxyhexadecanoyl-CoA + NAD+ ⇌ 3-Oxopalmitoyl-CoA + NADH + H+  (cytosol)
   Genes: RTMO02306
   Rhea 31159; KEGG R04737; MetaNetX MNXR100548

32. (S)-3-Hydroxyhexadecanoyl-CoA hydro-lyase, EC 4.2.1.17, 4.2.1.74
   (S)-3-Hydroxyhexadecanoyl-CoA ⇌ H2O + trans-Hexadec-2-enoyl-CoA  (cytosol)
   Genes: RTMO01440 or RTMO02306 or RTMO02614 or RTMO02615
   Rhea 31163; KEGG R04738; MetaNetX MNXR97892

33. (S)-3-Hydroxytetradecanoyl-CoA:NAD+ oxidoreductase, EC 1.1.1.35, 1.1.1.211
   (S)-3-Hydroxytetradecanoyl-CoA + NAD+ ⇌ 3-Oxotetradecanoyl-CoA + NADH + H+  (cytosol)
   Genes: RTMO02306
   Rhea 31167; KEGG R04739; MetaNetX MNXR100547

34. (S)-3-Hydroxytetradecanoyl-CoA hydro-lyase, EC 4.2.1.17, 4.2.1.74
   (S)-3-Hydroxytetradecanoyl-CoA ⇌ H2O + trans-Tetradec-2-enoyl-CoA  (cytosol)
   Genes: RTMO02614 or RTMO01440 or RTMO02306 or RTMO02615
   Rhea 31171; KEGG R04740; MetaNetX MNXR97891

35. (S)-3-hydroxydodecanoyl-CoA:NAD+ oxidoreductase, EC 1.1.1.35, 1.1.1.211
   (S)-3-Hydroxydodecanoyl-CoA + NAD+ ⇌ 3-Oxododecanoyl-CoA + NADH + H+  (cytosol)
   Genes: RTMO02306
   Rhea 31179; KEGG R04741; MetaNetX MNXR100546

36. (S)-hydroxydecanoyl-CoA:NAD+ oxidoreductase, EC 1.1.1.35, 1.1.1.211
   (S)-Hydroxydecanoyl-CoA + NAD+ ⇌ 3-Oxodecanoyl-CoA + NADH + H+  (cytosol)
   Genes: RTMO02306
   Rhea 31187; KEGG R04743; MetaNetX MNXR100545

37. (S)-Hydroxydecanoyl-CoA hydro-lyase, EC 4.2.1.17, 4.2.1.74
   (S)-Hydroxydecanoyl-CoA + 3 H+ ⇌ trans-Dec-2-enoyl-CoA + H2O  (cytosol)
   Genes: RTMO02306 or RTMO01440 or RTMO02614 or RTMO02615
   Rhea 31191; KEGG R04744; MetaNetX MNXR97889

38. (S)-hydroxyoctanoyl-CoA:NAD+ oxidoreductase, EC 1.1.1.35, 1.1.1.211
   (S)-Hydroxyoctanoyl-CoA + NAD+ ⇌ 3-Oxooctanoyl-CoA + NADH + H+  (cytosol)
   Genes: RTMO02306
   Rhea 31195; KEGG R04745; MetaNetX MNXR100544

39. (S)-Hydroxyoctanoyl-CoA hydro-lyase, EC 4.2.1.17, 4.2.1.74
   (S)-Hydroxyoctanoyl-CoA ⇌ H2O + trans-Oct-2-enoyl-CoA  (cytosol)
   Genes: RTMO02614 or RTMO02306 or RTMO02615 or RTMO01440
   Rhea 31199; KEGG R04746; MetaNetX MNXR97888

40. (S)-Hydroxyhexanoyl-CoA hydro-lyase, EC 4.2.1.17, 4.2.1.74
   (S)-Hydroxyhexanoyl-CoA ⇌ H2O + trans-Hex-2-enoyl-CoA  (cytosol)
   Genes: RTMO01440 or RTMO02614 or RTMO02306 or RTMO02615
   Rhea 30547; KEGG R04749; MetaNetX MNXR97886

41. 5-methyltetrahydrofolate:NAD+ oxidoreductase, EC 1.5.1.20
   5,10-Methylenetetrahydrofolate + NADH + H+ → NAD+ + 5-Methyltetrahydrofolate  (cytosol)
   Genes: RTMO02786
   Rhea 19821; KEGG R07168; MetaNetX MNXR101751

42. (S)-3-hydroxybutanoyl-CoA hydro-lyase, EC 4.2.1.17
   (S)-3-Hydroxybutanoyl-CoA ⇌ H2O + Crotonoyl-CoA  (cytosol)
   Genes: RTMO05997
   KEGG R03026

43. enoyl-CoA hydratase, EC 4.2.1.17
   H2O + Crotonoyl-CoA + 3 H+ → 3-Hydroxybutanoyl-CoA  (cytosol)
   Genes: RTMO02614 or RTMO01440 or RTMO02615 or RTMO02306
   KEGG R05595; MetaNetX MNXR109706

44. Succinate dehydrogenase, EC 1.3.5.1
   Menaquinone [cytosol] + FADH2 [cytosol] + 2 H+ [extracellular space] → Menaquinol [cytosol] + FAD [cytosol] + 2 H+ [cytosol]
   Genes: RTMO06046
   KEGG R02164; MetaNetX MNXR107340

Genes: RTMO04839, RTMO00940, RTMO01624, RTMO02405, RTMO02238, RTMO01628, RTMO00176, RTMO02228, RTMO00945, RTMO02227, RTMO00810, RTMO04156, RTMO04574, RTMO04978, RTMO04977, RTMO04976, RTMO01648, RTMO01382, RTMO00015, RTMO02432, RTMO02431, RTMO04208, RTMO03806, RTMO01135, RTMO02611, RTMO02305, RTMO03780, RTMO02130, RTMO00614, RTMO01996, RTMO02786, RTMO03752, RTMO03335, RTMO03340, RTMO02306, RTMO01130, RTMO02614, RTMO02615, RTMO01440, RTMO05986, RTMO05997, RTMO06046